Organism: Homo sapiens

Regulation collected from pathway and interaction resources:
AR (Androgen receptor) regulates transcription of [this gene product] [HTRIdb; PMID 20610535]
Binding partners, no direction known: CRP [InnateDB, SPIKE; PMID 19180241, 17581635]; FCN3 [HINT, IntAct; PMID 23785123, 32094208]; PTX3 [HINT, InnateDB, IntAct, Lit-BM-17; PMID 19632990, 21490156]

Intercellular roles and location: extracellular, ligand, receptor, secreted

Target: FCN2
Identifier: Q15485
Protein name: Ficolin-2